Organism: Saccharomyces cerevisiae S288C
Source: Saccharomyces Genome Database

Targets (16):
- KIN3 (YAR018C), serine/threonine protein kinase KIN3: chromatin immunoprecipitation-chip
- GLK1 (YCL040W), glucokinase: microarray RNA expression level
- HSP30 (YCR021C), Hsp30p: microarray RNA expression level
- YDR034C-A, uncharacterized protein: microarray RNA expression level
- PST1 (YDR055W), Pst1p: microarray RNA expression level
- TPO2 (YGR138C), spermine transporter: microarray RNA expression level
- COY1 (YKL179C), CCAAT displacement transcription factor COY1: chromatin immunoprecipitation-chip
- HSP104 (YLL026W), chaperone ATPase HSP104: microarray RNA expression level
- YLR297W, uncharacterized protein: microarray RNA expression level
- TSL1 (YML100W), trehalose 6-phosphate synthase/phosphatase complex subunit: microarray RNA expression level
- YPK2 (YMR104C), putative protein kinase YPK2: microarray RNA expression level
- YGP1 (YNL160W), Ygp1p: microarray RNA expression level
- NOG2 (YNR053C), putative GTPase NOG2: microarray RNA expression level
- HPF1 (YOL155C), mannoprotein: microarray RNA expression level
- TPO4 (YOR273C), Tpo4p: microarray RNA expression level
- CIP1 (YPL014W), Cip1p: microarray RNA expression level

Regulator: YHP1
Regulator gene: YDR451C, Yhp1p
